Organism: Rhizobium johnstonii (strain DSM 114642 / LMG 32736 / 3841) (Rhizobium leguminosarum bv. viciae)

Sub-pathway: L-leucine from 3-methyl-2-oxobutanoate
Step 1 of 4: 2-isopropylmalate synthase, gene leuA (RL3513), UniProt Q1MDH6, EC 2.3.3.13
  3-methyl-2-oxobutanoate + acetyl-CoA + H2O = (2S)-2-isopropylmalate + CoA + H(+) [RHEA:21524]
  Cofactors: Mg(2+)
  Location: Cytoplasm
  Function: Catalyzes the condensation of the acetyl group of acetyl-CoA with 3-methyl-2-oxobutanoate (2-ketoisovalerate) to form 3-carboxy-3-hydroxy-4-methylpentanoate (2-isopropylmalate).
  Evidence for the pathway: by sequence model
Step 2 of 4: 3-isopropylmalate dehydratase large subunit, gene leuC (RL4555), UniProt Q1MAJ9, EC 4.2.1.33
  (2R,3S)-3-isopropylmalate = (2S)-2-isopropylmalate [RHEA:32287]
  Cofactors: [4Fe-4S] cluster
  Evidence for the pathway: by sequence model
Step 2 of 4: 3-isopropylmalate dehydratase small subunit, gene leuD (RL4705), UniProt Q1MA52, EC 4.2.1.33
  (2R,3S)-3-isopropylmalate = (2S)-2-isopropylmalate [RHEA:32287]
  Evidence for the pathway: by sequence model
Step 3 of 4: 3-isopropylmalate dehydrogenase, gene leuB (RL4707), UniProt Q1MA50, EC 1.1.1.85
  (2R,3S)-3-isopropylmalate + NAD(+) = 4-methyl-2-oxopentanoate + CO2 + NADH [RHEA:32271]
  Cofactors: Mg(2+), Mn(2+)
  Location: Cytoplasm
  Function: Catalyzes the oxidation of 3-carboxy-2-hydroxy-4-methylpentanoate (3-isopropylmalate) to 3-carboxy-4-methyl-2-oxopentanoate. The product decarboxylates to 4-methyl-2 oxopentanoate.
  Evidence for the pathway: by sequence model

Pathway: L-leucine biosynthesis (amino-acid biosynthesis) in Rhizobium johnstonii (strain DSM 114642 / LMG 32736 / 3841) (Rhizobium leguminosarum bv. viciae).
